Socs2: innate immunity interactions
Curated in InnateDB. Organism: Mus musculus.

Socs1 physically interacts with Socs2 (physical interaction). anti tag coimmunoprecipitation, kidney cell line, PMID 16956890
Socs2 interacts with Cish (physical association). transcriptional complementation assay, embryonic kidney cell line, PMID 16684815; anti tag coimmunoprecipitation, embryonic kidney cell line, PMID 16684815; affinity chromatography technology, PMID 16684815
Socs2 physically interacts with Cish (physical interaction). anti tag coimmunoprecipitation, kidney cell line, PMID 16956890
Socs2 physically interacts with Socs2 (physical interaction). anti tag coimmunoprecipitation, kidney cell line, PMID 16956890